MNXR171736: reaction in the MetaNetX namespace

Reaction: 3 AH2 (MNXM1105763) + protoporphyrin IX (MNXM1364476) = protoporphyrinogen IX (MNXM351) + 3 A (MNXM35)
Not balanced or not checked.
Compounds:
- AH2 (MNXM1105763; chebi:17499), H4*, charge 0, SMILES [H][*]([H])([H])[H]
- protoporphyrin IX (MNXM1364476; chebi:57306), C34H32N4O4, charge -2, SMILES C=CC1=C(C)C2=N/C1=C\C1=C(C)C(CCC(=O)[O-])=C(/C=C3\N=C(/C=C4\N/C(=C\2)C(C=C)=C4C)C(C)=C3CCC(=O)[O-])N1
- protoporphyrinogen IX (MNXM351; chebi:57307), C34H38N4O4, charge -2, SMILES C=CC1=C2CC3=C(C)C(C=C)=C(CC4=C(C)C(CCC(=O)[O-])=C(CC5=C(CCC(=O)[O-])C(C)=C(CC(=C1C)N2)N5)N4)N3
- A (MNXM35; chebi:13193), H4*, charge 0, SMILES [H][*]([H])([H])[H]

The same reaction in each source database:
- Rhea 62000: protoporphyrinogen IX + 3 A = protoporphyrin IX + 3 AH2
